EC 3.4.21.36: pancreatic elastase

Other names: pancreatic elastase I; pancreatopeptidase E
Class: Hydrolases (EC 3.-.-.-) > Acting on peptide bonds (peptidases) (EC 3.4.-.-) > Serine endopeptidases (EC 3.4.21.-)
Reaction catalysed:
- Hydrolysis of proteins, including elastin. Preferential cleavage: Ala-|-Xaa
Comments:
- Formed by activation of proelastase from mammalian pancreas by trypsin.
- Belongs to peptidase family S1.
- Formerly EC 3.4.4.7 and EC 3.4.21.11.
Cofactors recorded on its proteins: Ca(2+) (9)

Swiss-Prot proteins (9 in 9 organisms):
- Bos taurus (Bovine): CELA1 (Q28153)
- Canis lupus familiaris (Dog) (Canis familiaris): CELA1 (Q867B0)
- Felis catus (Cat) (Felis silvestris catus): CELA1 (Q5R1M5)
- Homo sapiens (Human): CELA1 (Q9UNI1)
- Macaca fascicularis (Crab-eating macaque) (Cynomolgus monkey): CELA1 (O46644)
- Mus musculus (Mouse): Cela1 (Q91X79)
- Rattus norvegicus (Rat): Cela1 (P00773)
- Salmo salar (Atlantic salmon): Q7SIG3
- Sus scrofa (Pig): CELA1 (P00772)
